Defective CP causes aceruloplasminemia (ACERULOP)

Organism: Homo sapiens
Source: Reactome R-HSA-5619060

Parent pathway: SLC transporter disorders

Ceruloplasmin (CP), synthesised in the liver and secreted into plasma, is a copper-binding (6-7 atoms per molecule) glycoprotein involved in iron trafficking in vertebrates. CP is essential for SLC40A1 (ferroportin) stability at the cell surface, the protein that mediates iron efflux from cells. CP also possesses ferroxidase activity, which oxidises ferrous iron (Fe2+) to ferric iron (Fe3+) following its transfer out of the cell. Fe3+ can then be loaded on to extracellular transferrin which transports it around the body to sites where it is required. Iron is vital for many metabolic processes such as electron transport and the transport and storage of oxygen.
Defects in CP (or indeed SLC40A1) can lead to the phenotype of iron overload as seen in the disorder aceruloplasminemia (ACERULOP; MIM:604290). It is a rare autosomal recessive disorder of iron metabolism characterised by iron accumulation mainly in the brain, but also in liver, pancreas and retina. Patients develop retinal degeneration, diabetes mellitus and neurological disturbance. ACERULOP belongs to a group of disorders known as NBIA (neurodegeneration with brain iron accumulation), distinguishing it from hereditary hemochromatosis (serum iron is high but the brain is usually not affected) and from disorders of copper metabolism such as Menkes and Wilson disease (Harris et al. 1995, Kono 2012, Musci et al. 2014).
References, PMID: 24921009, 7708681, 22515740

Steps:

Step 1. Defective CP does not oxidise Fe2+ to Fe3+
Ceruloplasmin (CP), synthesised in the liver and secreted into plasma, is a copper-binding (6-7 atoms per molecule) glycoprotein involved in iron trafficking in vertebrates. CP is essential for SLC40A1 (ferroportin) stability at the cell surface, the protein that mediates iron efflux from cells. CP also possesses ferroxidase activity, which oxidises ferrous iron (Fe2+) to ferric iron (Fe3+) following its transfer out of the cell. Defects in CP (or indeed SLC40A1) can lead to the phenotype of iron overload as seen in the disorder aceruloplasminemia (ACERULOP; MIM:604290). It is a rare autosomal recessive disorder of iron metabolism characterised by iron accumulation mainly in the brain, but also in liver, pancreas and retina. Patients develop retinal degeneration, diabetes mellitus and neurological disturbance.
Mutations that can cause ACERULOP include W858*, E797Rfs*12, D411Tfs*36 and 778fs*12 (Takahashi et al. 1996, Logan et al. 1994, Okamoto et al. 1996, Harris et al. 1995).
Failed reaction: it does not take place, and no products form. Normal inputs: O2 + 4 H+ + 4 Fe2+
Compartment: extracellular region
Defective catalyst: CP mutants:6xCu2+:SLC40A1 [plasma membrane], lacking its normal ferroxidase activity (EC 1.16.3.1)
Where:
  CP mutants:6xCu2+:SLC40A1 = complex of CP mutants, SLC40A1, 6 Cu2+
  CP mutants = any of CP 778fs*12, CP D411Tfs*36, CP E797Rfs*12, CP W858*
  CP 778fs*12: with Replacement of residues 778 to 788
  CP D411Tfs*36: with Replacement of residues 411 to 445 by TQMPPSQIERREALKKSILAFWVLSFGQRWETPSE
  CP E797Rfs*12: with Replacement of residues 797 to 807 by REKLKKNIWEF
References, PMID: 7820540, 7708681, 8641692, 8789443

Genes (2): CP, SLC40A1